Luc3, Aldehyde dehydrogenase (MITE MITE0000271; uniprot A0A6J4B898, genpept BBQ09590.1)

Organism: Fusarium sp
Oxidation to carboxylic acid C-20

Reaction 1: dehydrogenation. Luc3 is involved in the biosynthesis by further oxidation of the C-20 alcoholic analog (Prelucilactaene G) into a carboxylic derivative
  C/C(=C/C(C)=C/C=C/C=C/C=C(\C)C(=O)C12OC1C(O)(CCO)NC2=O)CO => CC(=CC=CC=CC=C(C)C(=O)C12OC1C(O)(CCO)NC2=O)C=C(C)C(=O)O
  reaction SMARTS: [#7]1-[#6:24](-[#6]2-[#6:3](-[#8]-2)(-[#6:4](=[#8:8])-[#6:5](-[#6:9])=[#6:6]-[#6:10]=[#6:11]-[#6:12]=[#6:13]-[#6:14]=[#6:15](-[#6:20])-[#6:16]=[#6:17](-[#6]-[#8])-[#6:19])-[#6:2]-1=[#8:7])(-[#8])-[#6:25]-[#6]-[#8]>>[#7]1-[#6:24](-[#6]2-[#6:3](-[#8]-2)(-[#6:4](=[#8:8])-[#6:5](-[#6:9])=[#6:6]-[#6:10]=[#6:11]-[#6:12]=[#6:13]-[#6:14]=[#6:15](-[#6:20])-[#6:16]=[#6:17](-[#6](=[#8])-[#8])-[#6:19])-[#6:2]-1=[#8:7])(-[#8])-[#6:25]-[#6]-[#8]
  evidence: Knock-out studies; doi:10.1038/s41429-022-00529-3

References: doi:10.1038/s41429-022-00529-3